L-cysteine biosynthesis I

Organisms with evidence: Populus trichocarpa, Arabidopsis thaliana
Source: PlantCyc 17.0

Identifier: CYSTSYN-PWY
Pathway class: L-cysteine Biosynthesis
Linked pathways: L-cysteine -> L-alanine biosynthesis III; hydrogen sulfide -> assimilatory sulfate reduction II
References: PMID 15020643, 19011861, 16386330, 15579666, 10940562, 17293560, 9830017

Summary:
Cysteine biosynthesis represents the final step of sulfate assimilatory reduction and the sole entry point of reduced sulfur into an organic form in plants. Serine provides the amino acid backbone for cysteine synthesis which proceeds via the acetyl-activated intermediate O-acetylserine. Cysteine is not only a protein constituent, but a substrate for methionine biosynthesis, and a precursor for the synthesis of essential molecules such as glutathione, thiamine, biotin and coenzyme A. Both enzymes and the whole pathway occur in plastids, cytosol, and mitochondria. There are possible cross-talk and compensation of cysteine biosynthesis among the three subcellular locations[PMID 17293560]. Regulation mechanisms (reviewed in[PMID 16386330]): SAT activity limits the rate of cysteine formation. The cytosolic SAT isoforms are feedback inhibited by cysteine. In addition, SAT activity is regulated via the cysteine synthase complex (CSC) which consists of a dimmer of homotrimer SAT and a homodimer OAS-TL. By forming the complex, SAT becomes active whereas OAS-TL becomes inactive. When sulfide is in limited supply and OAS accumulates, it triggers the dissociation of the CSC complex. Thus SAT becomes inactive and consequently the consumption of serine and acetyl-CoA stops. The Arabidopsis genome contains five SAT genes and nine OAS-TL genes. SAT1, 3 and 5 are the predominantly expressed isoforms. The high Km of SAT2 and 4 suggests these two isoforms not likely important for cysteine biosynthesis in vivo[PMID 15579666]. OAS-TL A1, B and C are the three most expressed OAS-TL genes and the activities of the three isoforms have been characterized[PMID 10940562].

Reaction steps:
1. L-serine + acetyl-CoA => O-acetyl-L-serine + coenzyme A (EC 2.3.1.30; SERINE-O-ACETTRAN-RXN)
   enzyme: serine O-acetyltransferase [Arabidopsis thaliana], encoded by SAT5 (AT5G56760); located in cytosol; evidence: PMID 15579666, 9830017. Note: The Arabidopsis genome contains five SAT genes. SAT1, 3 and 5 are the predominantly expressed isoforms. The high Km of SAT2 and 4 suggests these two isoforms not likely important for cysteine biosynthesis in vivo.
   enzyme: serine O-acetyltransferase [Arabidopsis thaliana], encoded by SAT4 (AT4G35640), SAT2 (AT2G17640); located in cytosol; evidence: PMID 15579666. Note: The Arabidopsis genome contains five SAT genes. SAT1, 3 and 5 are the predominantly expressed isoforms. The high Km of SAT2 and 4 suggests these two isoforms not likely important for cysteine biosynthesis in vivo.
   enzyme: serine O-acetyltransferase [Arabidopsis thaliana], encoded by SAT1 (AT1G55920); located in chloroplast, cytosol; evidence: PMID 15579666, 9830017. Note: The Arabidopsis genome contains five SAT genes. SAT1, 3 and 5 are the predominantly expressed isoforms. The high Km of SAT2 and 4 suggests these two isoforms not likely important for cysteine biosynthesis in vivo.
   enzyme: serine acetyltransferase [Arabidopsis thaliana], encoded by SAT1 (AT1G55920); evidence: PMID 8867790, 9692924, 0012063244, 9830017. Note: The SAT1 cDNA is able to functionally complement a serine acetyltransferase mutant strain of Escherichia coli. SAT1, expressed as a recombinant protein, showed serine acetyltransferase enzyme activity and cross-reacted with an antibody against the homologous E. coli enzyme activity. SAT1 is a chloroplastic SAT isoform.
   enzyme: serine acetyltransferase [Arabidopsis thaliana], encoded by SAT3 (AT3G13110); evidence: PMID 8639741, 9692924, 0012063244, 9830017. Note: SAT1-a is a mitochondrial isoform of serine acetyltransferase. SAT1-a cDNA complements E.coli cysE mutant JM15.
   enzyme: serine acetyltransferase [Arabidopsis thaliana], encoded by SAT5 (AT5G56760); evidence: PMID 9048879, 9692924, 0012063244, 9830017. Note: The SAT52 cDNA is able to functionally complement a serine acetyltransferase mutant strain of Escherichia coli. The SAT52 protein is a cytosolic SAT isoform, and is the only SAT isoform that is sensitive to cysteine feedback inhibition. Its catalytic product, O-acetylserine, is utilized directly in cysteine synthesis. Mitochondrial and plastidial isoforms of serine acetyltransferase also exist in Arabidopsis. The individual contribution of each isoform to cysteine synthesis is unkown. It has been proposed that, like bacteria, the plant cycteine synthase complex consists of one tetrameric serine acetyltransferase and two dimeric O-acetylserine (thiol) lyases. Co-expression of both protein coding genes in E.coli and subsequent protein purification detected a bi-enzyme complex.
   enzyme: serine O-acetyltransferase [Arabidopsis thaliana], encoded by SAT3 (AT3G13110); located in mitochondrion. Note: The Arabidopsis genome contains five SAT genes. SAT1, 3 and 5 are the predominantly expressed isoforms. The high Km of SAT2 and 4 suggests these two isoforms not likely important for cysteine biosynthesis in vivo
2. O-acetyl-L-serine + hydrogen sulfide => L-cysteine + acetate + H+ (EC 2.5.1.47; ACSERLY-RXN)
   enzyme: O-acetylserine (thiol) lyase [Arabidopsis thaliana], encoded by AT3G59760; located in mitochondrion; evidence: PMID 10940562, 9692924, 0012063244. Note: The Arabidopsis genome contains nine OAS-TL genes. OAS-TL A1, B and C are the three most expressed OAS-TL genes and the activities of the three isoforms have been characterized.
   enzyme: O-acetylserine (thiol) lyase [Arabidopsis thaliana], encoded by AT2G43750; located in plastid; evidence: PMID 10940562, 9692924, 0012063244. Note: The Arabidopsis genome contains nine OAS-TL genes. OAS-TL A1, B and C are the three most expressed OAS-TL genes and the activities of the three isoforms have been characterized.
   enzyme: O-acetylserine (thiol) lyase [Arabidopsis thaliana], gene not recorded; located in cytosol; evidence: PMID 10940562, 9692924, 0012063244. Note: The Arabidopsis genome contains nine OAS-TL genes. OAS-TL A1, B and C are the three most expressed OAS-TL genes and the activities of the three isoforms have been characterized.

Genes (7): SAT5, SAT4, SAT1, SAT3, SAT2, AT3G59760, AT2G43750
